dodecanoyl-[ACP] + FAD + H(+) = (2Z)-dodecenoyl-[ACP] + FADH2
Rhea reaction RHEA:46516

Participants:
- dodecanoyl-[ACP]: GENERIC:9644; reactive part dodecanoyl-pantetheine-4-phosphoryl-serine residue (CHEBI:65264)
- FAD [FAD(3−)]: CHEBI:57692; formula C27H30N9O15P2, charge -3; SMILES Cc1cc2nc3c(=O)[n-]c(=O)nc-3n(C[C@H](O)[C@H](O)[C@H](O)COP(=O)([O-])OP(=O)([O-])OC[C@H]3O[C@@H](n4cnc5c(N)ncnc54)[C@H](O)[C@@H]3O)c2cc1C
- H(+) [hydron]: CHEBI:15378; formula H, charge 1; SMILES [H+]
- (2Z)-dodecenoyl-[ACP]: GENERIC:20731; reactive part O-[S-(2Z)-dodecenoylpantetheine-4'-phosphoryl]-L-serine residue (CHEBI:235419)
- FADH2 [FADH2(2−)]: CHEBI:58307; formula C27H33N9O15P2, charge -2; SMILES Cc1cc2c(cc1C)N(C[C@H](O)[C@H](O)[C@H](O)COP(=O)([O-])OP(=O)([O-])OC[C@H]1O[C@@H](n3cnc4c(N)ncnc43)[C@H](O)[C@@H]1O)c1[nH]c(=O)[nH]c(=O)c1N2
Reaction SMILES (left to right): *N[C@@H](COP(=O)([O-])OCC(C)(C)[C@@H](O)C(=O)NCCC(=O)NCCSC(=O)CCCCCCCCCCC)C(*)=O.CC1=CC2=C(C=C1C)N(C[C@H](O)[C@H](O)[C@H](O)COP(=O)([O-])OP(=O)([O-])OC[C@H]1O[C@@H](N3C=NC4=C3N=CN=C4N)[C@H](O)[C@@H]1O)C1=NC(=O)[N-]C(=O)C1=N2.[H+]>>*N[C@@H](COP(=O)([O-])OCC(C)(C)[C@@H](O)C(=O)NCCC(=O)NCCSC(=O)/C=C\CCCCCCCCC)C(*)=O.CC1=CC2=C(C=C1C)N(C[C@H](O)[C@H](O)[C@H](O)COP(=O)([O-])OP(=O)([O-])OC[C@H]1O[C@@H](N3C=NC4=C3N=CN=C4N)[C@H](O)[C@@H]1O)C1=C(N2)C(=O)NC(=O)N1
Status: preliminary, chemically balanced.
Comment: No direct evidence for the Z stereochemistry in the product.

Literature: PMID:25849397, PMID:16461464
